# Glutamate (made or released through SLC17A6+GLS2)
Organism: Homo sapiens

Receptors in cell-cell communication lists:
- GRIA1 (Glutamate receptor 1): listed by CellPhoneDB v5; Signaling by Glutamate; ligand-receptor
- GRIA2 (Glutamate receptor 2): listed by CellPhoneDB v5; Signaling by Glutamate; ligand-receptor
- GRIA3 (Glutamate receptor 3): listed by CellPhoneDB v5; Signaling by Glutamate; ligand-receptor
- GRIA4 (Glutamate receptor 4): listed by CellPhoneDB v5; Signaling by Glutamate; ligand-receptor
- GRIK1 (Glutamate receptor ionotropic, kainate 1): listed by CellPhoneDB v5; Signaling by Glutamate; ligand-receptor
- GRIK1+GRIK4: listed by CellPhoneDB v5; Signaling by Glutamate; ligand-receptor
- GRIK1+GRIK5: listed by CellPhoneDB v5; Signaling by Glutamate; ligand-receptor
- GRIK2 (Glutamate receptor ionotropic, kainate 2): listed by CellPhoneDB v5; Signaling by Glutamate; ligand-receptor
- GRIK2+GRIK4: listed by CellPhoneDB v5; Signaling by Glutamate; ligand-receptor
- GRIK2+GRIK5: listed by CellPhoneDB v5; Signaling by Glutamate; ligand-receptor
- GRIK3 (Glutamate receptor ionotropic, kainate 3): listed by CellPhoneDB v5; Signaling by Glutamate; ligand-receptor
- GRIK3+GRIK4: listed by CellPhoneDB v5; Signaling by Glutamate; ligand-receptor
- GRIK3+GRIK5: listed by CellPhoneDB v5; Signaling by Glutamate; ligand-receptor
- GRIN1+GRIN2A: listed by CellPhoneDB v5; Signaling by Glutamate; ligand-receptor
- GRIN1+GRIN2B: listed by CellPhoneDB v5; Signaling by Glutamate; ligand-receptor
- GRIN1+GRIN2C: listed by CellPhoneDB v5; Signaling by Glutamate; ligand-receptor
- GRIN1+GRIN2D: listed by CellPhoneDB v5; Signaling by Glutamate; ligand-receptor
- GRM1 (Metabotropic glutamate receptor 1): listed by CellPhoneDB v5; Signaling by Glutamate; ligand-receptor
- GRM2 (Metabotropic glutamate receptor 2): listed by CellPhoneDB v5; Signaling by Glutamate; ligand-receptor
- GRM3 (Metabotropic glutamate receptor 3): listed by CellPhoneDB v5; Signaling by Glutamate; ligand-receptor
- GRM4 (Metabotropic glutamate receptor 4): listed by CellPhoneDB v5; Signaling by Glutamate; ligand-receptor
- GRM5 (Metabotropic glutamate receptor 5): listed by CellPhoneDB v5; Signaling by Glutamate; ligand-receptor
- GRM6 (Metabotropic glutamate receptor 6): listed by CellPhoneDB v5; Signaling by Glutamate; ligand-receptor
- GRM7 (Metabotropic glutamate receptor 7): listed by CellPhoneDB v5; Signaling by Glutamate; ligand-receptor
- GRM8 (Metabotropic glutamate receptor 8): listed by CellPhoneDB v5; Signaling by Glutamate; ligand-receptor